LDN 57444
Homo sapiens, Comparative Toxicogenomics Database, MeSH C525086

Interactions in context:
- LDN 57444 inhibits the reaction [Resveratrol results in decreased expression of SLC10A2 protein] (PMID 24498857)
